a holo [CurB acyl-carrier protein] (cpd48688) in ModelSEED biochemistry

formula C14H26N3O8PR2S, charge 0; SMILES *[NH2+][C@@H](COP(=O)([O-])OCC(C)(C)[C@@H](O)C(=O)NCCC(=O)NCCS)C(*)=O

MetaCyc CurB-ACP

Formed in:
- H2O + an acetoacetyl-ACPI domain within [CurA pks] + an acetyl-[CurB acyl-carrier protein] <=> H+ + a holo [CurB acyl-carrier protein] + an (S)-3-hydroxy-3-methylglutaryl-ACPI domain within [CurA pks] (rxn57642)
Consumed in:
- Malonyl-CoA + a holo [CurB acyl-carrier protein] <=> CoA + a malonyl-[CurB acyl-carrier protein] (rxn57982)